MNXR205730: reaction in the MetaNetX namespace

Reaction: S-adenosyl-L-homocysteine (MNXM1102167) + M7G(5)Ppprm-Rna (Mrna Containing A 2-O-Methylpurine Cap) (MNXM1563810) + H(+) (MNXM1) = S-adenosyl-L-methionine (MNXM1363767) + M7G(5)Pppr-Rna (MNXM1563811)
Mass and charge balanced.
Compounds:
- S-adenosyl-L-homocysteine (MNXM1102167; chebi:57856), C14H20N6O5S, charge 0, SMILES NC1=NC=NC2=C1N=CN2[C@@H]1O[C@H](CSCC[C@H]([NH3+])C(=O)[O-])[C@@H](O)[C@H]1O
- M7G(5)Ppprm-Rna (Mrna Containing A 2-O-Methylpurine Cap) (MNXM1563810; vmhM:M02437), C27H44N5O29P5*3, charge 1, SMILES [*][C@@H]1O[C@H](COP(=O)(O)O[C@H]2[C@@H](O)[C@H]([*])O[C@@H]2COP(=O)(O)O[C@H]2[C@@H](OC)[C@H]([*])O[C@@H]2COP(=O)(O)OP(=O)(O)OP(=O)(O)OC[C@H]2O[C@@H](N3C=[N+](C)C4=C3N=C(N)NC4=O)[C@H](O)[C@@H]2O)[C@@H](O)[C@H]1O
- H(+) (MNXM1; mnx:PROTON), H, charge 1, SMILES [H+]
- S-adenosyl-L-methionine (MNXM1363767; chebi:59789), C15H23N6O5S, charge 1, SMILES C[S+](CC[C@H]([NH3+])C(=O)[O-])C[C@H]1O[C@@H](N2C=NC3=C2N=CN=C3N)[C@H](O)[C@@H]1O
- M7G(5)Pppr-Rna (MNXM1563811; vmhM:M02438), C26H42N5O29P5*3, charge 1, SMILES [*][C@@H]1O[C@H](COP(=O)(O)O[C@H]2[C@@H](O)[C@H]([*])O[C@@H]2COP(=O)(O)O[C@H]2[C@@H](O)[C@H]([*])O[C@@H]2COP(=O)(O)OP(=O)(O)OP(=O)(O)OC[C@H]2O[C@@H](N3C=[N+](C)C4=C3N=C(N)NC4=O)[C@H](O)[C@@H]2O)[C@@H](O)[C@H]1O

The same reaction in each source database:
- VMH HMR_9510: h + S-Adenosyl-L-homocysteine + M7G(5)Ppprm-Rna (Mrna Containing A 2-O-Methylpurine Cap) => S-Adenosyl-L-methionine + M7G(5)Pppr-Rna
